Pathway figure: PACAP/PAC1 receptor signaling to ERK activation
Paper: Activation of MEK/ERK signaling by PACAP in guinea pig cardiac neurons. Todd A. Clason, et al. J Mol Neurosci. ;59(2):309-316. PMC5410710, F4

Caption: Schematic of PACAP/PAC1 receptor signaling to ERK activation. The PACAP/PAC1 receptor is dually coupled to Gs to activate adenylyl cyclase (AC) activity and Gq to stimulate phospholipase C (PLC) activity. From increased AC activity, the resulting increase in cAMP levels can engage PKA or EPAC (PKA-independent) pathways to ERK signaling; cardiac neurons employ the former PKA-dependent pathway. Despite potent activation of PLC signaling cascades, cardiac neuron PAC1 receptors do not appear to stimulate PKC mechanisms to ERK. However, following activation, PAC1 receptors can be associated with arrestin scaffolding molecules and internalized as signaling endosomes for long term MEK/ERK signaling. GPCR receptor signaling mechanisms to ERK is cell type specific; the pathways identified for the guinea pig cardiac neurons are boxed.
